Minor curlin subunit (csgB, b1041, UniProt P0ABK7)

Organism: Escherichia coli K-12 MG1655
General function: single-species biofilm formation
Specific function: Curlin is the structural subunit of the curli fimbriae. Curli are coiled surface structures that assemble preferentially at growth temperatures below 37 degrees Celsius. Curli can bind to fibronectin. The minor subunit is the nucleation component of curlin monomers.

Gene Ontology
Function: amyloid fibril formation; cell adhesion; cell outer membrane; pilus; single-species biofilm formation